One subsystem of Jerby2010_Liver_Metabolism (BioModels MODEL1009150002), a genome-scale metabolic model of an unnamed organism: 2 reactions and 2 genes.

reaction | equation | compartment | EC | gene rule | PMID
cytochrome P450 2C9 | H+ + Limonene + NADPH + O2 → (E)-carveol + H2O + NADP+ | cytoplasm | - | (1559.1) or (1557.1) | -
cytochrome P450 2C9 | H+ + Limonene + NADPH + O2 → H2O + NADP+ + Perillyl alcohol | cytoplasm | 1.14.13.49 | (1559.1) or (1557.1) | -

Genes: 1559.1, 1557.1

Subsystem: Limonene and pinene degradation